Organism: Streptococcus equi subsp. zooepidemicus MGCS10565
Source: RegPrecise 3
Regulator type: RNA regulatory element
Size: 3 genes in 1 operons
Method: comparative genomics reconstruction; positions are relative to the first gene's start codon

Regulated operons:
Operon rplU-ysxB-rpmA
  Element: ACGTCCTGTGCAACC... at -109 (score 53.2)
  rplU (Sez_1135): LSU ribosomal protein L21p
  ysxB (Sez_1134): FIG139598: Potential ribosomal protein
  rpmA (Sez_1133): LSU ribosomal protein L27p

Regulon: L21_leader regulon
Biological process: Ribosome biogenesis
Regulator family: RF00559
Regulog: L21_leader - Streptococcaceae
